Relations of Homo sapiens CTSL in Comparative Toxicogenomics Database, through Pathway Commons (part 2 of 3)
Gene-to-gene relations here were derived automatically, often by joining two papers through a shared chemical. They need not mean that one gene acts on the other.

CTSL changes the state of HINT1 [PMID 23968587, 32406909]; HIP1 [PMID 23968587, 32406909]; HIPK1 [PMID 23968587, 32406909]; HIPK2 [PMID 23968587, 32406909]; HIPK3 [PMID 23968587, 32406909]; HIVEP1 [PMID 23968587, 32406909]; HIVEP2 [PMID 23968587, 32406909]; HK1 [PMID 23968587, 32406909]; HK2 [PMID 23968587, 32406909]; HLTF [PMID 23968587, 32406909]; HMBOX1 [PMID 23968587, 32406909]; HMGB1 [PMID 23968587, 32406909]; HMGB2 [PMID 23968587, 32406909]; HMGB3 [PMID 23968587, 32406909]; HMGN2 [PMID 23968587, 32406909]; HMGN3 [PMID 23968587, 32406909]; HMMR [PMID 23968587, 32406909]; HMOX1 [PMID 18550526, 23968587, 32406909]; HNRNPC [PMID 23968587, 32406909]; HNRNPDL [PMID 23968587, 32406909]; HNRNPUL1 [PMID 23968587, 32406909]; HOXB5 [PMID 23968587, 32406909]; HPRT1 [PMID 23968587, 32406909]; HPS3 [PMID 23968587, 32406909]; HSBP1 [PMID 23968587, 32406909].
CTSL changes the state of HSCB [PMID 23968587, 32406909]; HSD17B11 [PMID 23968587, 32406909]; HSD17B7P2 [PMID 23968587, 32406909]; HSPA12A [PMID 23968587, 32406909]; HSPA13 [PMID 23968587, 32406909]; HSPA14 [PMID 23968587, 32406909]; HSPA1A [PMID 23968587, 32406909]; HSPA1B [PMID 23968587, 32406909]; HSPA6 [PMID 23968587, 32406909]; HSPA8 [PMID 23968587, 32406909]; HSPB1 [PMID 23968587, 32406909]; HSPBAP1 [PMID 23968587, 32406909]; HSPG2 [PMID 11852228, 12435733, 15240572, 15591058, 18658137, 23968587 and 1 more]; HTATIP2 [PMID 23968587, 32406909]; HTT [PMID 23968587, 32406909]; HUS1 [PMID 23968587, 32406909]; HUWE1 [PMID 23968587, 32406909]; HYLS1 [PMID 23968587, 32406909]; IARS1 [PMID 23968587, 32406909]; IBTK [PMID 23968587, 32406909]; IDH1 [PMID 23968587, 32406909]; IDH2 [PMID 23968587, 32406909]; IER2 [PMID 23968587, 32406909]; IER3IP1 [PMID 23968587, 32406909]; IFI44 [PMID 23968587, 32406909].
CTSL changes the state of IFIH1 [PMID 23968587, 32406909]; IFIT1 [PMID 23968587, 32406909]; IFIT2 [PMID 23968587, 32406909]; IFIT3 [PMID 23968587, 32406909]; IFNB1 [PMID 23968587, 32406909]; IFT172 [PMID 23968587, 32406909]; IFT22 [PMID 23968587, 32406909]; IFT43 [PMID 23968587, 32406909]; IFT81 [PMID 23968587, 32406909]; IFTAP [PMID 23968587, 32406909]; IGBP1 [PMID 23968587, 32406909]; IGF2BP1 [PMID 23968587, 32406909]; IGF2R [PMID 23968587, 32406909]; IKBKB [PMID 10967126, 23968587, 30177839]; IL12A [PMID 23968587, 25680285]; IL12B [PMID 23968587, 25680285]; IL18 [PMID 23968587, 32406909]; IL23A [PMID 23968587, 25680285]; IL24 [PMID 23968587, 32406909]; IL6R [PMID 23968587, 32406909]; IL7R [PMID 23968587, 32406909]; ILF2 [PMID 23968587, 32406909]; IMMP2L [PMID 23968587, 32406909]; IMPA1 [PMID 23968587, 32406909]; IMPACT [PMID 23968587, 32406909].
CTSL changes the state of INCENP [PMID 23968587, 32406909]; ING1 [PMID 23968587, 32406909]; ING4 [PMID 23968587, 32406909]; INIP [PMID 23968587, 32406909]; INO80 [PMID 23968587, 32406909]; INO80C [PMID 23968587, 32406909]; INPP1 [PMID 23968587, 32406909]; INPPL1 [PMID 23968587, 32406909]; INS [PMID 23968587, 31555879]; INTS1 [PMID 23968587, 32406909]; INTS8 [PMID 23968587, 32406909]; INTS9 [PMID 23968587, 32406909]; IPMK [PMID 23968587, 32406909]; IPO5 [PMID 23968587, 32406909]; IPO7 [PMID 23968587, 32406909]; IPO8 [PMID 23968587, 32406909]; IPW [PMID 23968587, 32406909]; IQGAP1 [PMID 23968587, 32406909]; IQGAP3 [PMID 23968587, 32406909]; IRAK2 [PMID 23968587, 32406909]; ISCA2 [PMID 23968587, 32406909]; ISG20 [PMID 23968587, 32406909]; ISOC2 [PMID 23968587, 32406909]; ITCH [PMID 23968587, 32406909]; ITGAE [PMID 23968587, 32406909].
CTSL changes the state of ITGB1BP1 [PMID 23968587, 32406909]; ITPR1 [PMID 23968587, 32406909]; ITPR3 [PMID 23968587, 32406909]; ITPRID2 [PMID 23968587, 32406909]; ITPRIPL2 [PMID 23968587, 32406909]; ITSN1 [PMID 23968587, 32406909]; JADE1 [PMID 23968587, 32406909]; JADE3 [PMID 23968587, 32406909]; JAG1 [PMID 23968587, 32406909]; JAK1 [PMID 23968587, 32406909]; JDP2 [PMID 23968587, 32406909]; JKAMP [PMID 23968587, 32406909]; JMJD1C [PMID 23968587, 32406909]; JMY [PMID 23968587, 32406909]; JPX [PMID 23968587, 32406909]; JUND [PMID 23968587, 32406909]; KANK1 [PMID 23968587, 32406909]; KANSL1 [PMID 23968587, 32406909]; KAT2B [PMID 23968587, 32406909]; KAT6A [PMID 23968587, 32406909]; KAT6B [PMID 23968587, 32406909]; KAT7 [PMID 23968587, 32406909]; KATNA1 [PMID 23968587, 32406909]; KATNBL1 [PMID 23968587, 32406909]; KBTBD2 [PMID 23968587, 32406909].
CTSL changes the state of KCMF1 [PMID 23968587, 32406909]; KCNH5 [PMID 23968587, 32406909]; KCNQ2 [PMID 23968587, 32406909]; KCNV1 [PMID 23968587, 32406909]; KCTD12 [PMID 23968587, 32406909]; KCTD6 [PMID 23968587, 32406909]; KCTD8 [PMID 23968587, 32406909]; KDELR1 [PMID 23968587, 32406909]; KDM3A [PMID 23968587, 32406909]; KDM3B [PMID 23968587, 32406909]; KDM4A [PMID 23968587, 32406909]; KDM5C [PMID 23968587, 32406909]; KDM7A [PMID 23968587, 32406909]; KIAA0232 [PMID 23968587, 32406909]; KIAA1217 [PMID 23968587, 32406909]; KIAA1549 [PMID 23968587, 32406909]; KIAA1671 [PMID 23968587, 32406909]; KIDINS220 [PMID 23968587, 32406909]; KIF11 [PMID 23968587, 32406909]; KIF13A [PMID 23968587, 32406909]; KIF13B [PMID 23968587, 32406909]; KIF14 [PMID 23968587, 32406909]; KIF15 [PMID 23968587, 32406909]; KIF16B [PMID 23968587, 32406909]; KIF18A [PMID 23968587, 32406909].
CTSL changes the state of KIF18B [PMID 23968587, 32406909]; KIF1B [PMID 23968587, 32406909]; KIF1C [PMID 23968587, 32406909]; KIF20A [PMID 23968587, 32406909]; KIF20B [PMID 23968587, 32406909]; KIF23 [PMID 23968587, 32406909]; KIF2C [PMID 23968587, 32406909]; KIF3B [PMID 23968587, 32406909]; KIF3C [PMID 23968587, 32406909]; KIF4A [PMID 23968587, 32406909]; KIFC1 [PMID 23968587, 32406909]; KIZ [PMID 23968587, 32406909]; KLF11 [PMID 23968587, 32406909]; KLF12 [PMID 23968587, 32406909]; KLF3 [PMID 23968587, 32406909]; KLHL24 [PMID 23968587, 32406909]; KMT2A [PMID 23968587, 32406909]; KMT2B [PMID 23968587, 32406909]; KMT2C [PMID 23968587, 32406909]; KMT2D [PMID 23968587, 32406909]; KMT2E-AS1 [PMID 23968587, 32406909]; KNL1 [PMID 23968587, 32406909]; KNSTRN [PMID 23968587, 32406909]; KNTC1 [PMID 23968587, 32406909]; KRAS [PMID 23968587, 31009485].
CTSL changes the state of KRCC1 [PMID 23968587, 32406909]; KRT10 [PMID 23968587, 32406909]; KRT17 [PMID 23968587, 32406909]; KRT20 [PMID 23968587, 32406909]; KRT34 [PMID 23968587, 32406909]; KRT75 [PMID 23968587, 32406909]; KSR1 [PMID 23968587, 32406909]; KSR2 [PMID 23968587, 32406909]; KTN1-AS1 [PMID 23968587, 32406909]; L2HGDH [PMID 23968587, 32406909]; LACTB2 [PMID 23968587, 32406909]; LAMA5 [PMID 23968587, 32406909]; LAMTOR2 [PMID 23968587, 32406909]; LAMTOR4 [PMID 23968587, 32406909]; LANCL1 [PMID 23968587, 32406909]; LAP3 [PMID 23968587, 32406909]; LARS1 [PMID 23968587, 32406909]; LARS2 [PMID 23968587, 32406909]; LATS2 [PMID 23968587, 32406909]; LDHA [PMID 23968587, 32406909]; LDHB [PMID 23968587, 32406909]; LEMD3 [PMID 23968587, 32406909]; LGALS1 [PMID 23968587, 32406909]; LGALS3 [PMID 23968587, 32406909]; LIMA1 [PMID 23968587, 32406909].
CTSL changes the state of LIMD1 [PMID 23968587, 32406909]; LIMS1 [PMID 23968587, 32406909]; LIN52 [PMID 23968587, 32406909]; LIN54 [PMID 23968587, 32406909]; LIN9 [PMID 23968587, 32406909]; LINC00163 [PMID 23968587, 32406909]; LINC00499 [PMID 23968587, 32406909]; LINC00523 [PMID 23968587, 32406909]; LINC00965 [PMID 23968587, 32406909]; LINC01089 [PMID 23968587, 32406909]; LINC01111 [PMID 23968587, 32406909]; LINC01118 [PMID 23968587, 32406909]; LINC01441 [PMID 23968587, 32406909]; LINC01446 [PMID 23968587, 32406909]; LINC02315 [PMID 23968587, 32406909]; LLGL2 [PMID 23968587, 32406909]; LLPH [PMID 23968587, 32406909]; LMNB1 [PMID 23968587, 32406909]; LMO7 [PMID 23968587, 32406909]; LMTK2 [PMID 23968587, 32406909]; LNX1 [PMID 23968587, 32406909]; LONP1 [PMID 23968587, 32406909]; LPCAT1 [PMID 23968587, 32406909]; LPIN2 [PMID 23968587, 32406909]; LPXN [PMID 23968587, 32406909].
CTSL changes the state of LRATD2 [PMID 23968587, 32406909]; LRBA [PMID 23968587, 32406909]; LRCH1 [PMID 23968587, 32406909]; LRCH3 [PMID 23968587, 32406909]; LRP1 [PMID 23968587, 32406909]; LRPPRC [PMID 23968587, 32406909]; LRR1 [PMID 23968587, 32406909]; LRRK1 [PMID 23968587, 32406909]; LSM1 [PMID 23968587, 32406909]; LSM10 [PMID 23968587, 32406909]; LSM14A [PMID 23968587, 32406909]; LSM14B [PMID 23968587, 32406909]; LSM3 [PMID 23968587, 32406909]; LSM4 [PMID 23968587, 32406909]; LSM5 [PMID 23968587, 32406909]; LSM6 [PMID 23968587, 32406909]; LSM8 [PMID 23968587, 32406909]; LTA4H [PMID 23968587, 32406909]; LTBP2 [PMID 23968587, 32406909]; LTN1 [PMID 23968587, 32406909]; LUC7L2 [PMID 23968587, 32406909]; LUZP1 [PMID 23968587, 32406909]; LY96 [PMID 23968587, 32406909]; LYSET [PMID 23968587, 32406909]; LYSMD3 [PMID 23968587, 32406909].
CTSL changes the state of MACF1 [PMID 23968587, 32406909]; MAD2L1 [PMID 23968587, 32406909]; MAD2L1BP [PMID 23968587, 32406909]; MAD2L2 [PMID 23968587, 32406909]; MAGI1 [PMID 23968587, 32406909]; MAGOHB [PMID 23968587, 32406909]; MALSU1 [PMID 23968587, 32406909]; MAN2A1 [PMID 23968587, 32406909]; MANF [PMID 23968587, 32406909]; MAP1B [PMID 23968587, 32406909]; MAP2K4 [PMID 23968587, 32406909]; MAP3K20 [PMID 23968587, 32406909]; MAP3K21 [PMID 23968587, 32406909]; MAP3K3 [PMID 23968587, 32406909]; MAP3K4 [PMID 23968587, 32406909]; MAP3K8 [PMID 23968587, 32406909]; MAP4K3 [PMID 23968587, 32406909]; MAP4K4 [PMID 23968587, 32406909]; MAPK1 [PMID 23968587, 32406909]; MAPK8 [PMID 23968587, 32406909]; MAPK8IP3 [PMID 23968587, 32406909]; MAPK9 [PMID 22366412, 23968587]; MAPKBP1 [PMID 23968587, 32406909]; MARCHF1 [PMID 23968587, 32406909]; MARCHF5 [PMID 23968587, 32406909].
CTSL changes the state of MARF1 [PMID 23968587, 32406909]; MARK2P9 [PMID 23968587, 32406909]; MARK3 [PMID 23968587, 32406909]; MAST4 [PMID 23968587, 32406909]; MAU2 [PMID 23968587, 32406909]; MAVS [PMID 23968587, 32406909]; MBNL1 [PMID 23968587, 32406909]; MBP [PMID 23968587, 32406909]; MBTPS1 [PMID 23968587, 32406909]; MCM3AP [PMID 23968587, 32406909]; MCM6 [PMID 23968587, 32406909]; MCRIP2 [PMID 23968587, 32406909]; MCTP1 [PMID 23968587, 32406909]; MDC1 [PMID 23968587, 32406909]; MDH1 [PMID 23968587, 32406909]; MDH2 [PMID 23968587, 32406909]; MDM2 [PMID 23968587, 30177839, 32406909]; MEAF6 [PMID 23968587, 32406909]; MECR [PMID 23968587, 32406909]; MED10 [PMID 23968587, 32406909]; MED12 [PMID 23968587, 32406909]; MED12L [PMID 23968587, 32406909]; MED13 [PMID 23968587, 32406909]; MED13L [PMID 23968587, 32406909]; MED14 [PMID 23968587, 32406909].
CTSL changes the state of MED21 [PMID 23968587, 32406909]; MED23 [PMID 23968587, 32406909]; MEF2A [PMID 23968587, 32406909]; MEF2D [PMID 23968587, 32406909]; MEGF6 [PMID 23968587, 32406909]; MEIS1 [PMID 23968587, 32406909]; MERTK [PMID 23968587, 32406909]; MET [PMID 23968587, 32406909]; METTL14 [PMID 23968587, 32406909]; METTL16 [PMID 23968587, 32406909]; METTL26 [PMID 23968587, 32406909]; METTL27 [PMID 23968587, 32406909]; METTL6 [PMID 23968587, 32406909]; METTL8 [PMID 23968587, 32406909]; METTL9 [PMID 23968587, 32406909]; MGAT5 [PMID 23968587, 32406909]; MGMT [PMID 23968587, 32406909]; MGST1 [PMID 23968587, 32406909]; MGST3 [PMID 23968587, 32406909]; MIB1 [PMID 23968587, 32406909]; MICALL1 [PMID 23968587, 32406909]; MICOS10 [PMID 23968587, 32406909]; MICOS13 [PMID 23968587, 32406909]; MICU1 [PMID 23968587, 32406909]; MICU3 [PMID 23968587, 32406909].
CTSL changes the state of MID1 [PMID 23968587, 32406909]; MIEN1 [PMID 23968587, 32406909]; MIF [PMID 23968587, 32406909]; MIGA1 [PMID 23968587, 32406909]; MINK1 [PMID 23968587, 32406909]; MIR103A1 [PMID 23968587, 32406909]; MIR21 [PMID 22387281, 23968587]; MIR34A [PMID 23968587, 25281835]; MIR4435-2HG [PMID 23968587, 32406909]; MIS18A [PMID 23968587, 32406909]; MIS18BP1 [PMID 23968587, 32406909]; MITF [PMID 23968587, 32406909]; MIX23 [PMID 23968587, 32406909]; MKI67 [PMID 23968587, 32406909]; MKKS [PMID 23968587, 32406909]; MMAB [PMID 23968587, 32406909]; MMADHC [PMID 23968587, 32406909]; MMP9 [PMID 22011395, 23968587]; MND1 [PMID 23968587, 32406909]; MOB1A [PMID 23968587, 32406909]; MOCOS [PMID 23968587, 32406909]; MOCS2 [PMID 23968587, 32406909]; MORC3 [PMID 23968587, 32406909]; MORF4L1 [PMID 23968587, 32406909]; MORN2 [PMID 23968587, 32406909].
CTSL changes the state of MOSPD1 [PMID 23968587, 32406909]; MOSPD2 [PMID 23968587, 32406909]; MPDZ [PMID 23968587, 32406909]; MPI [PMID 23968587, 32406909]; MPP1 [PMID 23968587, 32406909]; MREG [PMID 23968587, 32406909]; MRM2 [PMID 23968587, 32406909]; MRPL1 [PMID 23968587, 32406909]; MRPL11 [PMID 23968587, 32406909]; MRPL13 [PMID 23968587, 32406909]; MRPL14 [PMID 23968587, 32406909]; MRPL16 [PMID 23968587, 32406909]; MRPL17 [PMID 23968587, 32406909]; MRPL18 [PMID 23968587, 32406909]; MRPL19 [PMID 23968587, 32406909]; MRPL2 [PMID 23968587, 32406909]; MRPL20 [PMID 23968587, 32406909]; MRPL21 [PMID 23968587, 32406909]; MRPL22 [PMID 23968587, 32406909]; MRPL24 [PMID 23968587, 32406909]; MRPL27 [PMID 23968587, 32406909]; MRPL3 [PMID 23968587, 32406909]; MRPL30 [PMID 23968587, 32406909]; MRPL33 [PMID 23968587, 32406909]; MRPL35 [PMID 23968587, 32406909].
CTSL changes the state of MRPL37 [PMID 23968587, 32406909]; MRPL39 [PMID 23968587, 32406909]; MRPL40 [PMID 23968587, 32406909]; MRPL41 [PMID 23968587, 32406909]; MRPL42 [PMID 23968587, 32406909]; MRPL44 [PMID 23968587, 32406909]; MRPL45 [PMID 23968587, 32406909]; MRPL47 [PMID 23968587, 32406909]; MRPL48 [PMID 23968587, 32406909]; MRPL50 [PMID 23968587, 32406909]; MRPL51 [PMID 23968587, 32406909]; MRPL52 [PMID 23968587, 32406909]; MRPL53 [PMID 23968587, 32406909]; MRPL55 [PMID 23968587, 32406909]; MRPL58 [PMID 23968587, 32406909]; MRPL9 [PMID 23968587, 32406909]; MRPS10 [PMID 23968587, 32406909]; MRPS11 [PMID 23968587, 32406909]; MRPS15 [PMID 23968587, 32406909]; MRPS16 [PMID 23968587, 32406909]; MRPS17 [PMID 23968587, 32406909]; MRPS18C [PMID 23968587, 32406909]; MRPS2 [PMID 23968587, 32406909]; MRPS21 [PMID 23968587, 32406909]; MRPS22 [PMID 23968587, 32406909].
CTSL changes the state of MRPS23 [PMID 23968587, 32406909]; MRPS28 [PMID 23968587, 32406909]; MRPS30 [PMID 23968587, 32406909]; MRPS33 [PMID 23968587, 32406909]; MRPS35 [PMID 23968587, 32406909]; MRPS5 [PMID 23968587, 32406909]; MRPS9 [PMID 23968587, 32406909]; MRRF [PMID 23968587, 32406909]; MSANTD3-TMEFF1 [PMID 23968587, 32406909]; MSL3B [PMID 23968587, 32406909]; MSMP [PMID 23968587, 32406909]; MSN [PMID 23968587, 32406909]; MSRA [PMID 23968587, 32406909]; MSRB1 [PMID 23968587, 32406909]; MT-CO2 [PMID 23968587, 32406909]; MT1X [PMID 23968587, 32406909]; MT2A [PMID 23968587, 32406909]; MTCL2 [PMID 23968587, 32406909]; MTFR1 [PMID 23968587, 32406909]; MTFR2 [PMID 23968587, 32406909]; MTHFD2L [PMID 23968587, 32406909]; MTIF2 [PMID 23968587, 32406909]; MTM1 [PMID 23968587, 32406909]; MTMR2 [PMID 23968587, 32406909]; MTMR6 [PMID 23968587, 32406909].
CTSL changes the state of MTMR9 [PMID 23968587, 32406909]; MTOR [PMID 23968587, 32406909]; MTR [PMID 23968587, 32406909]; MTRR [PMID 23968587, 32406909]; MTURN [PMID 23968587, 32406909]; MTX2 [PMID 23968587, 32406909]; MXD1 [PMID 23968587, 32406909]; MXI1 [PMID 23968587, 32406909]; MYCBP2 [PMID 23968587, 32406909]; MYCT1 [PMID 23968587, 32406909]; MYH10 [PMID 23968587, 32406909]; MYH14 [PMID 23968587, 32406909]; MYH3 [PMID 23968587, 32406909]; MYL12A [PMID 23968587, 32406909]; MYL6 [PMID 23968587, 32406909]; MYL6B [PMID 23968587, 32406909]; MYO10 [PMID 23968587, 32406909]; MYO1E [PMID 23968587, 32406909]; MYO5A [PMID 23968587, 32406909]; MYO5C [PMID 23968587, 32406909]; MYO9A [PMID 23968587, 32406909]; MYO9B [PMID 23968587, 32406909]; MYOF [PMID 23968587, 32406909]; MYORG [PMID 23968587, 32406909]; N4BP1 [PMID 23968587, 32406909].
CTSL changes the state of NAA10 [PMID 23968587, 32406909]; NAA20 [PMID 23968587, 32406909]; NAA25 [PMID 23968587, 32406909]; NACA [PMID 23968587, 32406909]; NANS [PMID 23968587, 32406909]; NAP1L1 [PMID 23968587, 32406909]; NARS1 [PMID 23968587, 32406909]; NAV2 [PMID 23968587, 32406909]; NAXE [PMID 23968587, 32406909]; NBAS [PMID 23968587, 32406909]; NBEAL1 [PMID 23968587, 32406909]; NBPF1 [PMID 23968587, 32406909]; NBR1 [PMID 23968587, 32406909]; NCAPD2 [PMID 23968587, 32406909]; NCAPD3 [PMID 23968587, 32406909]; NCAPG2 [PMID 23968587, 32406909]; NCEH1 [PMID 23968587, 32406909]; NCKAP1 [PMID 23968587, 32406909]; NCOA2 [PMID 23968587, 32406909]; NCOA3 [PMID 23968587, 32406909]; NCOA4 [PMID 23968587, 32406909]; NCOA5 [PMID 23968587, 32406909]; NCOA6 [PMID 23968587, 32406909]; NCOR2 [PMID 23968587, 32406909]; NDUFA1 [PMID 23968587, 32406909].
CTSL changes the state of NDUFA10 [PMID 23968587, 32406909]; NDUFA11 [PMID 23968587, 32406909]; NDUFA12 [PMID 23968587, 32406909]; NDUFA13 [PMID 23968587, 32406909]; NDUFA2 [PMID 23968587, 32406909]; NDUFA3 [PMID 23968587, 32406909]; NDUFA4 [PMID 23968587, 32406909]; NDUFA6 [PMID 23968587, 32406909]; NDUFA8 [PMID 23968587, 32406909]; NDUFA9 [PMID 23968587, 32406909]; NDUFAB1 [PMID 23968587, 32406909]; NDUFAF2 [PMID 23968587, 32406909]; NDUFAF4 [PMID 23968587, 32406909]; NDUFAF8 [PMID 23968587, 32406909]; NDUFB1 [PMID 23968587, 32406909]; NDUFB10 [PMID 23968587, 32406909]; NDUFB11 [PMID 23968587, 32406909]; NDUFB2 [PMID 23968587, 32406909]; NDUFB3 [PMID 23968587, 32406909]; NDUFB4 [PMID 23968587, 32406909]; NDUFB5 [PMID 23968587, 32406909]; NDUFB7 [PMID 23968587, 32406909]; NDUFB8 [PMID 23968587, 32406909]; NDUFB9 [PMID 23968587, 32406909]; NDUFS1 [PMID 23968587, 32406909].
CTSL changes the state of NDUFS4 [PMID 23968587, 32406909]; NDUFS5 [PMID 23968587, 32406909]; NDUFS6 [PMID 23968587, 32406909]; NDUFS7 [PMID 23968587, 32406909]; NDUFV2 [PMID 23968587, 32406909]; NECAP2 [PMID 23968587, 32406909]; NEDD4 [PMID 23968587, 32406909]; NEDD4L [PMID 23968587, 32406909]; NEDD8 [PMID 23968587, 32406909]; NEK7 [PMID 23968587, 32406909]; NEMP1 [PMID 23968587, 32406909]; NENF [PMID 23968587, 32406909]; NES [PMID 23968587, 32406909]; NEURL1 [PMID 23968587, 32406909]; NEURL1B [PMID 23968587, 32406909]; NF1 [PMID 23968587, 32406909]; NFATC2 [PMID 23968587, 32406909]; NFE2L2 [PMID 18550526, 23968587]; NFKB1 [PMID 18418899, 23968587]; NFKBIZ [PMID 23968587, 32406909]; NFU1 [PMID 23968587, 32406909]; NFYB [PMID 23968587, 32406909]; NGDN [PMID 23968587, 32406909]; NHLRC2 [PMID 23968587, 32406909]; NHP2 [PMID 23968587, 32406909].
CTSL changes the state of NICOL1 [PMID 23968587, 32406909]; NIFK [PMID 23968587, 32406909]; NIP7 [PMID 23968587, 32406909]; NIPAL3 [PMID 23968587, 32406909]; NIPSNAP1 [PMID 23968587, 32406909]; NIT2 [PMID 23968587, 32406909]; NKAP [PMID 23968587, 32406909]; NME2 [PMID 23968587, 32406909]; NMNAT2 [PMID 23968587, 32406909]; NMRAL2P [PMID 23968587, 32406909]; NMU [PMID 23968587, 32406909]; NOD1 [PMID 23968587, 32406909]; NOP10 [PMID 23968587, 32406909]; NOPCHAP1 [PMID 23968587, 32406909]; NOTCH1 [PMID 23968587, 32406909]; NOTCH2 [PMID 23968587, 32406909]; NPAS3 [PMID 23968587, 32406909]; NPC2 [PMID 23968587, 32406909]; NPEPPS [PMID 23968587, 32406909]; NPM3 [PMID 23968587, 32406909]; NQO1 [PMID 23968587, 32406909]; NR1D1 [PMID 23968587, 32406909]; NR1D2 [PMID 23968587, 32406909]; NR2C2 [PMID 23968587, 32406909]; NR3C1 [PMID 2298732, 23968587, 32406909].
CTSL changes the state of NRBF2 [PMID 23968587, 32406909]; NRIP1 [PMID 23968587, 32406909]; NSD1 [PMID 23968587, 32406909]; NSD2 [PMID 23968587, 32406909]; NSF [PMID 23968587, 32406909]; NSMAF [PMID 23968587, 32406909]; NSMCE1 [PMID 23968587, 32406909]; NSMCE2 [PMID 23968587, 32406909]; NSMCE4A [PMID 23968587, 32406909]; NT5C3A [PMID 23968587, 32406909]; NT5C3B [PMID 23968587, 32406909]; NT5E [PMID 23968587, 32406909]; NTN4 [PMID 23968587, 32406909]; NTPCR [PMID 23968587, 32406909]; NUCKS1 [PMID 23968587, 32406909]; NUDT1 [PMID 23968587, 32406909]; NUDT11 [PMID 23968587, 32406909]; NUDT21 [PMID 23968587, 32406909]; NUDT22 [PMID 23968587, 32406909]; NUDT5 [PMID 23968587, 32406909]; NUF2 [PMID 23968587, 32406909]; NUMB [PMID 23968587, 32406909]; NUP133 [PMID 23968587, 32406909]; NUP155 [PMID 23968587, 32406909]; NUP160 [PMID 23968587, 32406909].
CTSL changes the state of NUP188 [PMID 23968587, 32406909]; NUP205 [PMID 23968587, 32406909]; NUP37 [PMID 23968587, 32406909]; NUP54 [PMID 23968587, 32406909]; NUP58 [PMID 23968587, 32406909]; NUP93 [PMID 23968587, 32406909]; NUP98 [PMID 23968587, 32406909]; NUPR1 [PMID 23968587, 32406909]; OAS1 [PMID 23968587, 32406909]; OAS3 [PMID 23968587, 32406909]; OAZ1 [PMID 23968587, 32406909]; OAZ2 [PMID 23968587, 32406909]; OBSCN [PMID 23968587, 32406909]; OCEL1 [PMID 23968587, 32406909]; OCIAD2 [PMID 23968587, 32406909]; OGDH [PMID 23968587, 32406909]; OLA1 [PMID 23968587, 32406909]; OPA1 [PMID 23968587, 32406909]; OPHN1 [PMID 23968587, 32406909]; ORC6 [PMID 23968587, 32406909]; OSBPL10 [PMID 23968587, 32406909]; OSBPL8 [PMID 23968587, 32406909]; OSGEP [PMID 23968587, 32406909]; OSGEPL1 [PMID 23968587, 32406909]; OST4 [PMID 23968587, 32406909].
CTSL changes the state of OTUD7B [PMID 23968587, 32406909]; OXNAD1 [PMID 23968587, 32406909]; OXSR1 [PMID 23968587, 32406909]; P4HA1 [PMID 23968587, 32406909]; PA2G4 [PMID 23968587, 32406909]; PACC1 [PMID 23968587, 32406909]; PACS1 [PMID 23968587, 32406909]; PADI2 [PMID 23968587, 32406909]; PAICS [PMID 23968587, 32406909]; PALM2AKAP2 [PMID 23968587, 32406909]; PALS1 [PMID 23968587, 32406909]; PAPOLG [PMID 23968587, 32406909]; PAPSS1 [PMID 23968587, 32406909]; PAPSS2 [PMID 23968587, 32406909]; PARD3 [PMID 23968587, 32406909]; PARK7 [PMID 23968587, 32406909]; PARP1 [PMID 20083129, 22260869, 22387748, 23396362, 23968587, 32980394]; PARP4 [PMID 23968587, 32406909]; PARP9 [PMID 23968587, 32406909]; PARPBP [PMID 23968587, 32406909]; PAX6 [PMID 23968587, 32406909]; PBDC1 [PMID 23968587, 32406909]; PC [PMID 23968587, 32406909]; PCBD1 [PMID 23968587, 32406909]; PCBP1 [PMID 23968587, 32406909].
CTSL changes the state of PCBP2 [PMID 23968587, 32406909]; PCCA [PMID 23968587, 32406909]; PCCB [PMID 23968587, 32406909]; PCDH10 [PMID 23968587, 32406909]; PCGF1 [PMID 23968587, 32406909]; PCGF3 [PMID 23968587, 32406909]; PCK2 [PMID 23968587, 32406909]; PCLAF [PMID 23968587, 32406909]; PCM1 [PMID 23968587, 32406909]; PCMT1 [PMID 23968587, 32406909]; PCNA [PMID 23968587, 32406909]; PCNP [PMID 23968587, 32406909]; PCNT [PMID 23968587, 32406909]; PCNX1 [PMID 23968587, 32406909]; PDCD10 [PMID 23968587, 32406909]; PDCD4 [PMID 23968587, 32406909]; PDCD5 [PMID 23968587, 32406909]; PDCD6 [PMID 23968587, 32406909]; PDHA1 [PMID 23968587, 32406909]; PDHB [PMID 23968587, 32406909]; PDHX [PMID 23968587, 32406909]; PDIA4 [PMID 23968587, 32406909]; PDPK1 [PMID 23968587, 32406909]; PDPR [PMID 23968587, 32406909]; PDS5A [PMID 23968587, 32406909].
CTSL changes the state of PDSS2 [PMID 23968587, 32406909]; PDZD2 [PMID 23968587, 32406909]; PDZD8 [PMID 23968587, 32406909]; PEAR1 [PMID 23968587, 32406909]; PEBP1 [PMID 23968587, 32406909]; PECAM1 [PMID 23968587, 32406909]; PEMT [PMID 23968587, 32406909]; PER3 [PMID 23968587, 32406909]; PERP [PMID 23968587, 32406909]; PEX5L [PMID 23968587, 32406909]; PFAS [PMID 23968587, 32406909]; PFDN2 [PMID 23968587, 32406909]; PFDN4 [PMID 23968587, 32406909]; PFDN5 [PMID 23968587, 32406909]; PFDN6 [PMID 23968587, 32406909]; PFKFB2 [PMID 23968587, 32406909]; PFN1 [PMID 23968587, 32406909]; PGK1 [PMID 23968587, 32406909]; PGRMC1 [PMID 23968587, 32406909]; PHACTR2 [PMID 23968587, 32406909]; PHACTR4 [PMID 23968587, 32406909]; PHAX [PMID 23968587, 32406909]; PHB1 [PMID 23968587, 32406909]; PHB2 [PMID 23968587, 32406909]; PHC3 [PMID 23968587, 32406909].
CTSL changes the state of PHF19 [PMID 23968587, 32406909]; PHF2 [PMID 23968587, 32406909]; PHF20 [PMID 23968587, 32406909]; PHF3 [PMID 23968587, 32406909]; PHF6 [PMID 23968587, 32406909]; PHF8 [PMID 23968587, 32406909]; PHGDH [PMID 23968587, 32406909]; PHIP [PMID 23968587, 32406909]; PHKB [PMID 23968587, 32406909]; PHLDB3 [PMID 23968587, 32406909]; PHLPP1 [PMID 23968587, 32406909]; PHLPP2 [PMID 23968587, 32406909]; PHTF2 [PMID 23968587, 32406909]; PI15 [PMID 23968587, 32406909]; PI4KA [PMID 23968587, 32406909]; PIAS1 [PMID 23968587, 32406909]; PIEZO1 [PMID 23968587, 32406909]; PIGP [PMID 23968587, 32406909]; PIGY [PMID 23968587, 32406909]; PIH1D1 [PMID 23968587, 32406909]; PIK3C2A [PMID 23968587, 32406909]; PIK3CB [PMID 23968587, 32406909]; PIK3R1 [PMID 23968587, 32406909]; PIKFYVE [PMID 23968587, 32406909]; PIMREG [PMID 23968587, 32406909].
CTSL changes the state of PIN1 [PMID 23968587, 32406909]; PIR [PMID 23968587, 32406909]; PITPNM1 [PMID 23968587, 32406909]; PJA2 [PMID 23968587, 32406909]; PKD1 [PMID 23968587, 32406909]; PKD1P1 [PMID 23968587, 32406909]; PKIG [PMID 23968587, 32406909]; PKM [PMID 23968587, 32406909]; PKN2 [PMID 23968587, 32406909]; PLA2G4A [PMID 23968587, 32406909]; PLA2G4C [PMID 23968587, 32406909]; PLAAT2 [PMID 23968587, 32406909]; PLAAT3 [PMID 23968587, 32406909]; PLAAT4 [PMID 23968587, 32406909]; PLAT [PMID 23968587, 33451022]; PLAUR [PMID 23968587, 32406909]; PLB1 [PMID 23968587, 32406909]; PLCB1 [PMID 23968587, 32406909]; PLCB3 [PMID 23968587, 32406909]; PLCB4 [PMID 23968587, 32406909]; PLCD1 [PMID 23968587, 32406909]; PLCG2 [PMID 23968587, 32406909]; PLCH2 [PMID 23968587, 32406909]; PLCXD3 [PMID 23968587, 32406909]; PLD2 [PMID 23968587, 32406909].
CTSL changes the state of PLEC [PMID 23968587, 32406909]; PLEKHA5 [PMID 23968587, 32406909]; PLEKHA6 [PMID 23968587, 32406909]; PLEKHF1 [PMID 23968587, 32406909]; PLEKHM3 [PMID 23968587, 32406909]; PLK1 [PMID 23968587, 32406909]; PLPPR5 [PMID 23968587, 32406909]; PLS3 [PMID 23968587, 32406909]; PLSCR4 [PMID 23968587, 32406909]; PLXNA3 [PMID 23968587, 32406909]; PLXNB1 [PMID 23968587, 32406909]; PLXND1 [PMID 23968587, 32406909]; PMFBP1 [PMID 23968587, 32406909]; PML [PMID 23968587, 28125064]; PMS2CL [PMID 23968587, 32406909]; PNO1 [PMID 23968587, 32406909]; PNPLA6 [PMID 23968587, 32406909]; POC1A [PMID 23968587, 32406909]; POC5 [PMID 23968587, 32406909]; PODXL [PMID 23968587, 32406909]; POGK [PMID 23968587, 32406909]; POGZ [PMID 23968587, 32406909]; POLA1 [PMID 23968587, 32406909]; POLB [PMID 23968587, 32406909]; POLD3 [PMID 23968587, 32406909].
CTSL changes the state of POLD4 [PMID 23968587, 32406909]; POLE [PMID 23968587, 32406909]; POLE2 [PMID 23968587, 32406909]; POLE4 [PMID 23968587, 32406909]; POLG [PMID 23968587, 32406909]; POLQ [PMID 23968587, 32406909]; POLR1F [PMID 23968587, 32406909]; POLR1H [PMID 23968587, 32406909]; POLR2F [PMID 23968587, 32406909]; POLR2G [PMID 23968587, 32406909]; POLR2K [PMID 23968587, 32406909]; POLR2L [PMID 23968587, 32406909]; POLR3A [PMID 23968587, 32406909]; POMP [PMID 23968587, 32406909]; POP5 [PMID 23968587, 32406909]; POP7 [PMID 23968587, 32406909]; POPDC3 [PMID 23968587, 32406909]; POU2F1 [PMID 23968587, 32406909]; PPA1 [PMID 23968587, 32406909]; PPARA [PMID 23968587, 32406909]; PPCDC [PMID 23968587, 32406909]; PPDPF [PMID 23968587, 32406909]; PPFIA1 [PMID 23968587, 32406909]; PPFIA4 [PMID 23968587, 32406909]; PPFIBP1 [PMID 23968587, 32406909].
CTSL changes the state of PPHLN1 [PMID 23968587, 32406909]; PPIA [PMID 23968587, 32406909]; PPIB [PMID 23968587, 32406909]; PPIP5K2 [PMID 23968587, 32406909]; PPL [PMID 23968587, 32406909]; PPM1H [PMID 23968587, 32406909]; PPP1R12C [PMID 23968587, 32406909]; PPP1R13B [PMID 23968587, 32406909]; PPP1R14B [PMID 23968587, 32406909]; PPP1R15A [PMID 23968587, 29109149, 32406909]; PPP1R7 [PMID 23968587, 32406909]; PPP1R8 [PMID 23968587, 32406909]; PPP2CA [PMID 23968587, 32406909]; PPP2R2A [PMID 23968587, 32406909]; PPP2R3A [PMID 23968587, 32406909]; PPP2R5A [PMID 23968587, 32406909]; PPP2R5C [PMID 23968587, 32406909]; PPP2R5E [PMID 23968587, 32406909]; PPP4R1 [PMID 23968587, 32406909]; PPP4R1L [PMID 23968587, 32406909]; PPP4R2 [PMID 23968587, 32406909]; PPP4R3A [PMID 23968587, 32406909]; PPP6C [PMID 23968587, 32406909]; PPP6R3 [PMID 23968587, 32406909]; PPTC7 [PMID 23968587, 32406909].
CTSL changes the state of PPWD1 [PMID 23968587, 32406909]; PRAC1 [PMID 23968587, 32406909]; PRADC1 [PMID 23968587, 32406909]; PRC1 [PMID 23968587, 32406909]; PRCP [PMID 23968587, 32406909]; PRDX1 [PMID 23968587, 32406909]; PRDX2 [PMID 23968587, 32406909]; PRDX3 [PMID 23968587, 32406909]; PRDX4 [PMID 23968587, 32406909]; PRDX5 [PMID 23968587, 32406909]; PRELID1 [PMID 23968587, 32406909]; PRELID2 [PMID 23968587, 32406909]; PREP [PMID 23968587, 32406909]; PRICKLE4 [PMID 23968587, 32406909]; PRKAA1 [PMID 23968587, 32406909]; PRKAG1 [PMID 23968587, 32406909]; PRKCI [PMID 23968587, 32406909]; PRKDC [PMID 23968587, 32406909]; PRMT3 [PMID 23968587, 32406909]; PRNP [PMID 23968587, 32406909]; PROCR [PMID 23968587, 32406909]; PRP4K [PMID 23968587, 32406909]; PRPF19 [PMID 23968587, 32406909]; PRPF8 [PMID 23968587, 32406909]; PRPS2 [PMID 23968587, 32406909].
CTSL changes the state of PRPSAP1 [PMID 23968587, 32406909]; PRR13 [PMID 23968587, 32406909]; PRR16 [PMID 23968587, 32406909]; PRRC2B [PMID 23968587, 32406909]; PRTFDC1 [PMID 23968587, 32406909]; PSD3 [PMID 23968587, 32406909]; PSENEN [PMID 23968587, 32406909]; PSMA1 [PMID 19349280, 23968587, 32406909]; PSMA2 [PMID 23968587, 32406909]; PSMA3 [PMID 23968587, 32406909]; PSMA4 [PMID 23968587, 32406909]; PSMA5 [PMID 23968587, 32406909]; PSMA6 [PMID 23968587, 32406909]; PSMB1 [PMID 23968587, 32406909]; PSMB10 [PMID 23968587, 32406909]; PSMB2 [PMID 23968587, 32406909]; PSMB3 [PMID 23968587, 32406909]; PSMB4 [PMID 23968587, 32406909]; PSMB5 [PMID 23968587, 32406909]; PSMB6 [PMID 23968587, 32406909]; PSMB9 [PMID 23968587, 32406909]; PSMC2 [PMID 23968587, 32406909]; PSMC4 [PMID 23968587, 32406909]; PSMD10 [PMID 23968587, 32406909]; PSMD11 [PMID 23968587, 32406909].
CTSL changes the state of PSMD13 [PMID 23968587, 32406909]; PSMD6 [PMID 23968587, 32406909]; PSMD8 [PMID 23968587, 32406909]; PSMD9 [PMID 23968587, 32406909]; PSME1 [PMID 23968587, 32406909]; PSME3 [PMID 23968587, 32406909]; PSME3IP1 [PMID 23968587, 32406909]; PSME4 [PMID 23968587, 32406909]; PSRC1 [PMID 23968587, 32406909]; PSTK [PMID 23968587, 32406909]; PTGES3 [PMID 23968587, 32406909]; PTGR1 [PMID 23968587, 32406909]; PTK2 [PMID 9766529, 17520061, 18226606, 18316066, 22260869, 23968587 and 3 more]; PTPN11 [PMID 23968587, 32406909]; PTPN13 [PMID 23968587, 32406909]; PTPN14 [PMID 23968587, 32406909]; PTPN21 [PMID 23968587, 32406909]; PTPRF [PMID 23968587, 32406909]; PTPRK [PMID 23968587, 32406909]; PTPRM [PMID 23968587, 32406909]; PTTG1 [PMID 23968587, 32406909]; PUF60 [PMID 23968587, 32406909]; PUM2 [PMID 23968587, 32406909]; PVT1 [PMID 23968587, 32406909]; PXK [PMID 23968587, 32406909].
CTSL changes the state of PXMP2 [PMID 23968587, 32406909]; PYM1 [PMID 23968587, 32406909]; QKI [PMID 23968587, 32406909]; R3HDM1 [PMID 23968587, 32406909]; RAB27B [PMID 23968587, 32406909]; RAB30 [PMID 23968587, 32406909]; RAB32 [PMID 23968587, 32406909]; RAB3D [PMID 23968587, 32406909]; RAB3GAP1 [PMID 23968587, 32406909]; RAB4A [PMID 23968587, 32406909]; RAB6A [PMID 23968587, 32406909]; RABGAP1 [PMID 23968587, 32406909]; RAC2 [PMID 23968587, 32406909]; RACGAP1 [PMID 23968587, 32406909]; RACK1 [PMID 23968587, 32406909]; RAD21 [PMID 23968587, 32406909]; RAD51C [PMID 23968587, 32406909]; RAD52 [PMID 23968587, 32406909]; RAE1 [PMID 23968587, 32406909]; RALGAPA1 [PMID 23968587, 32406909]; RALGAPB [PMID 23968587, 32406909]; RAN [PMID 23968587, 32406909]; RANGRF [PMID 23968587, 32406909]; RAP1A [PMID 23968587, 32406909]; RAP1GDS1 [PMID 23968587, 32406909].
CTSL changes the state of RAP2B [PMID 23968587, 32406909]; RAPGEF1 [PMID 23968587, 32406909]; RAPGEF2 [PMID 23968587, 32406909]; RAPH1 [PMID 23968587, 32406909]; RARS1 [PMID 23968587, 32406909]; RASA1 [PMID 23968587, 32406909]; RASSF2 [PMID 23968587, 32406909]; RASSF8 [PMID 23968587, 32406909]; RBFOX2 [PMID 23968587, 32406909]; RBIS [PMID 23968587, 32406909]; RBL2 [PMID 23968587, 32406909]; RBM24 [PMID 23968587, 32406909]; RBM27 [PMID 23968587, 32406909]; RBM33 [PMID 23968587, 32406909]; RBM38 [PMID 23968587, 32406909]; RBM39 [PMID 23968587, 32406909]; RBM43 [PMID 23968587, 32406909]; RBM45 [PMID 23968587, 32406909]; RBMX [PMID 23968587, 32406909]; RBP7 [PMID 23968587, 32406909]; RBX1 [PMID 23968587, 32406909]; RC3H1 [PMID 23968587, 32406909]; RCAN1 [PMID 23968587, 32406909]; RCN1 [PMID 23968587, 32406909]; RCOR1 [PMID 23968587, 32406909].